MAP_KINASE_KINASE_KINASE_(MAPKKK)_FAMILY_RAF_SUBFAMILY
Arabidopsis thaliana, PlantGSEA

MAP Kinase Kinase Kinase (MAPKKK) Family ,Raf subfamily

Collection: other

Genes (46):
AT1G04700, AT1G16270, AT1G18160, AT1G67890, AT1G73660, AT1G79570, AT2G24360, AT2G31010, AT2G31800, AT2G35050, AT2G43850, AT3G01490, AT3G06620, AT3G06630, AT3G06640, AT3G22750, AT3G46920, AT3G46930, AT3G50720, AT3G50730, AT3G58640, AT3G58760, AT3G59830, AT4G14780, AT4G18950,
AT4G23050, AT4G24480, AT4G31170, AT5G01850, AT5G11850, AT5G40540, AT5G49470, AT5G50000, AT5G50180, AT5G57610, AT5G58950, AT5G66710, ATMRK1, ATN1, CTR1, EDR1, HT1, STY17, STY46, STY8, VIK
